Protoporphyrin-IX biosynthesis in Prochlorococcus marinus (strain NATL1A)

Class: Porphyrin-containing compound metabolism

Sub-pathway: 5-aminolevulinate from L-glutamyl-tRNA(Glu)
Step 1 of 2: Glutamyl-tRNA reductase, gene hemA (NATL1_08061), UniProt A2C1K4, EC 1.2.1.70
  (S)-4-amino-5-oxopentanoate + tRNA(Glu) + NADP(+) = L-glutamyl-tRNA(Glu) + NADPH + H(+) [RHEA:12344]
  Evidence for the pathway: by sequence model
Step 2 of 2: Glutamate-1-semialdehyde 2,1-aminomutase, gene hemL (NATL1_05401), UniProt A2C0U2, EC 5.4.3.8
  (S)-4-amino-5-oxopentanoate = 5-aminolevulinate [RHEA:14265]
  Cofactors: pyridoxal 5'-phosphate
  Location: Cytoplasm
  Evidence for the pathway: by sequence model

Sub-pathway: coproporphyrinogen-III from 5-aminolevulinate
Step 2 of 4: Porphobilinogen deaminase, gene hemC (NATL1_05521), UniProt A2C0V4, EC 2.5.1.61
  4 porphobilinogen + H2O = hydroxymethylbilane + 4 NH4(+) [RHEA:13185]
  Cofactors: dipyrromethane
  Function: Tetrapolymerization of the monopyrrole PBG into the hydroxymethylbilane pre-uroporphyrinogen in several discrete steps.
  Evidence for the pathway: by sequence model
Step 4 of 4: Uroporphyrinogen decarboxylase, gene hemE (NATL1_06391), UniProt A2C141, EC 4.1.1.37
  uroporphyrinogen III + 4 H(+) = coproporphyrinogen III + 4 CO2 [RHEA:19865]
  Location: Cytoplasm
  Function: Catalyzes the decarboxylation of four acetate groups of uroporphyrinogen-III to yield coproporphyrinogen-III.
  Evidence for the pathway: by sequence model

Sub-pathway: protoporphyrinogen-IX from coproporphyrinogen-III (O2 route)
Step 1 of 1: Oxygen-dependent coproporphyrinogen-III oxidase, gene hemF (NATL1_20281), UniProt A2C524, EC 1.3.3.3
  coproporphyrinogen III + O2 + 2 H(+) = protoporphyrinogen IX + 2 CO2 + 2 H2O [RHEA:18257]
  Cofactors: a divalent metal cation
  Location: Cytoplasm
  Function: Involved in the heme and chlorophyll biosynthesis. Catalyzes the aerobic oxidative decarboxylation of propionate groups of rings A and B of coproporphyrinogen-III to yield the vinyl groups in protoporphyrinogen-IX.
  Evidence for the pathway: by sequence model
